# Fibrinogen
Organism: Mus musculus
Complex Portal accession: CPX-1916
Also called: Fiba-Fibb-Fibg complex
Assembly: Heterohexamer.

Soluble glycoprotein synthesized by hepatocytes which participates in the final step of blood coagulation. Converted to fibrin in a reaction catalyzed by thrombin, which releases fibrinopeptides A and B from amino-termini of the alpha and beta chains to produce fibrin monomers.

Properties: Hexamer consisting of two sets of three different chains (alpha, beta and gamma), linked to each other by 29 disulfide bonds in a molecule with bilateral symmetry. The 2 heterotrimers are in head to head conformation with the N-termini in a small central domain.

Gene Ontology: regulation of platelet aggregation (GO:0090330); blood coagulation, fibrin clot formation (GO:0072378); fibrinogen complex (GO:0005577)

Components:
Fga (Fibrinogen alpha chain, UniProt E9PV24), 2 copies
Fgb (Fibrinogen beta chain, UniProt Q8K0E8), 2 copies
Fgg (Fibrinogen gamma chain, UniProt Q8VCM7), 2 copies

Evidence: biological system reconstruction evidence based on orthology evidence used in manual assertion (ECO:0005544)
References: PMID 22759629